A KEGG module

[Reaction steps]
1. L-Tyrosine => 3-(4-Hydroxyphenyl)pyruvate. L-Tyrosine + 2-Oxoglutarate <=> 3-(4-Hydroxyphenyl)pyruvate + L-Glutamate (R00734, EC 2.6.1.1, 2.6.1.5, 2.6.1.57); catalysed by tyrosine aminotransferase (TAT, K00815), aromatic-amino-acid transaminase (tyrB, K00832), aromatic amino acid aminotransferase I / 2-aminoadipate transaminase (ARO8, K00838). Genes: human TAT; budding yeast ARO8; Arabidopsis TAT3, AT4G23590, AT4G28410, AT4G28420, AT5G36160, TAT7; E. coli tyrB. Alternatively: L-Tyrosine + H2O + Oxygen <=> 3-(4-Hydroxyphenyl)pyruvate + Ammonia + Hydrogen peroxide (R00729, EC 1.4.3.2); catalysed by L-amino-acid oxidase (IL4I1, K03334). Genes: human IL4I1.
2. 3-(4-Hydroxyphenyl)pyruvate => Homogentisate. 3-(4-Hydroxyphenyl)pyruvate + Oxygen <=> Homogentisate + CO2 (R02521, EC 1.13.11.27); catalysed by 4-hydroxyphenylpyruvate dioxygenase (HPD, hppD, K00457). Genes: human HPD; Arabidopsis PDS1.
3. Homogentisate => 4-Maleylacetoacetate. Homogentisate + Oxygen <=> 4-Maleylacetoacetate (R02519, EC 1.13.11.5); catalysed by homogentisate 1,2-dioxygenase (HGD, hmgA, K00451). Genes: human HGD; Arabidopsis HGO.
4. 4-Maleylacetoacetate => 4-Fumarylacetoacetate. 4-Maleylacetoacetate <=> 4-Fumarylacetoacetate (R03181, EC 5.2.1.2); catalysed by maleylacetoacetate isomerase (maiA, GSTZ1, K01800). Genes: human GSTZ1; Arabidopsis GSTZ2, GSTZ1.
5. 4-Fumarylacetoacetate => Acetoacetate + Fumarate. Acetoacetate + Fumarate <=> 4-Fumarylacetoacetate + H2O (R01364, EC 3.7.1.2); catalysed by fumarylacetoacetase (FAH, fahA, K01555), fumarylacetoacetate (FAA) hydrolase (faaH, K16171). Genes: human FAH; Arabidopsis AT1G12050.

[Required orthologs, block by block]
1. tyrosine aminotransferase (TAT, K00815) or aromatic amino acid aminotransferase I / 2-aminoadipate transaminase (ARO8, K00838) or aromatic-amino-acid transaminase (tyrB, K00832) or L-amino-acid oxidase (IL4I1, K03334)
2. 4-hydroxyphenylpyruvate dioxygenase (HPD, hppD, K00457)
3. homogentisate 1,2-dioxygenase (HGD, hmgA, K00451)
4. maleylacetoacetate isomerase (maiA, GSTZ1, K01800)
5. fumarylacetoacetase (FAH, fahA, K01555) or fumarylacetoacetate (FAA) hydrolase (faaH, K16171)

[Logical definition]
(K00815,K00838,K00832,K03334) K00457 K00451 K01800 (K01555,K16171)

Name of this module: Tyrosine degradation, tyrosine => homogentisate
KEGG module M00044
Type: Pathway module

[Pathways]
Tyrosine metabolism (map00350)
Metabolic pathways (map01100)
